DAZAP1: innate immunity interactions
Curated in InnateDB. Organism: Homo sapiens.

- BMI1 interacts with DAZAP1 (physical association). coimmunoprecipitation, epithelial cell, prostate gland, PMID 24457600; affinity chromatography technology, PMID 24457600
- DAZAP1 interacts with ELAVL1 (physical association; DAZAP1 rna). anti bait coimmunoprecipitation, epithelial cell, cervical cell line, PMID 19322201
- EZH2 interacts with DAZAP1 (physical association). anti bait coimmunoprecipitation, epithelial cell, prostate gland, PMID 24457600; affinity chromatography technology, PMID 24457600
- SUZ12 interacts with DAZAP1 (physical association). anti bait coimmunoprecipitation, epithelial cell, prostate gland, PMID 24457600; affinity chromatography technology, PMID 24457600